Equation: uridine(2479) in 23S rRNA + S-adenosyl-L-methionine = 2'-O-methyluridine(2479) in 23S rRNA + S-adenosyl-L-homocysteine + H(+)
Participants:
- uridine(2479) in 23S rRNA: GENERIC:10335; reactive part UMP residue (CHEBI:65315, position 2479)
- S-adenosyl-L-methionine [S-adenosyl-L-methionine zwitterion]: CHEBI:59789; formula C15H23N6O5S, charge 1; SMILES C[S+](CC[C@H]([NH3+])C(=O)[O-])C[C@H]1O[C@@H](n2cnc3c(N)ncnc32)[C@H](O)[C@@H]1O
- 2'-O-methyluridine(2479) in 23S rRNA: GENERIC:10336; reactive part 2'-O-methyluridine 5'-phosphate residue (CHEBI:74478, position 2479)
- S-adenosyl-L-homocysteine [S-adenosyl-L-homocysteine zwitterion]: CHEBI:57856; formula C14H20N6O5S, charge 0; SMILES Nc1ncnc2c1ncn2[C@@H]1O[C@H](CSCC[C@H]([NH3+])C(=O)[O-])[C@@H](O)[C@H]1O
- H(+) [hydron]: CHEBI:15378; formula H, charge 1; SMILES [H+]
Reaction SMILES (left to right): *O[C@H]1[C@@H](O)[C@H](N2C=CC(=O)NC2=O)O[C@@H]1COP(*)(=O)[O-].C[S+](CC[C@H]([NH3+])C(=O)[O-])C[C@H]1O[C@@H](N2C=NC3=C2N=CN=C3N)[C@H](O)[C@@H]1O>>*O[C@H]1[C@@H](OC)[C@H](N2C=CC(=O)NC2=O)O[C@@H]1COP(*)(=O)[O-].NC1=NC=NC2=C1N=CN2[C@@H]1O[C@H](CSCC[C@H]([NH3+])C(=O)[O-])[C@@H](O)[C@H]1O.[H+]
Status: approved, chemically balanced.
Specific form of: a uridine in rRNA + S-adenosyl-L-methionine = a 2'-O-methyluridine in rRNA + S-adenosyl-L-homocysteine + H(+) (RHEA:54152)

Enzymes curated in Swiss-Prot (1 proteins, 1 organisms):
- Streptomyces viridochromogenes: aviRb (Q9F5K6; experimental; PMID:12828631)

Literature: PMID:12828631, PMID:15581897

Enzyme classification: EC 2.1.1.208, 23S rRNA (uridine(2479)-2'-O)-methyltransferase
Gene Ontology function: GO:0008650 rRNA (uridine-2'-O-ribose)-methyltransferase activity
Cross-references: MetaCyc RXN-12227
Rhea entry RHEA:43092.
